phosphoenolpyruvate (Homo sapiens): relations recorded in Recon X
These relations were computed from reaction records, so a cited paper may support only one of the underlying steps.

phosphoenolpyruvate is produced from 2-phosphonato-D-glycerate(3-) [PMID 5939, 6626557]; Oxaloacetate [PMID 8325643, 8645161, 17211624, 17888579, 17888580]; dTTP(4-) [PMID 8967971, 10585400]; pyruvate [PMID 8967971, 10585400].
phosphoenolpyruvate is used to produce 2-phosphonato-D-glycerate(3-) [PMID 5939, 6626557]; ATP(4-); CTP(4-) [PMID 1009117, 7154942]; N-acetylneuraminic acid 9-phosphate [PMID 10749855]; UTP(4-) [PMID 1009117, 7154942]; dATP(4-) [PMID 1009117, 7154942]; dGTP [PMID 1009117, 7154942]; dTTP(4-) [PMID 8967971, 10585400]; pyruvate [PMID 1009117, 7154942, 8967971, 10585400].
phosphoenolpyruvate reacts with ADP; CDP(3-) [PMID 1009117, 7154942]; D-mannose 6-phosphate [PMID 10749855]; N-acetyl-D-mannosamine 6-phosphate(2-) [PMID 10749855]; UDP(3-) [PMID 1009117, 7154942]; dADP(3-) [PMID 1009117, 7154942]; dGDP(3-) [PMID 1009117, 7154942]; dTDP(3-) [PMID 8967971, 10585400].